Complex: Dcdc2-Dvl2 complex
Organism: Mus musculus
Source: CORUM 5.0

Subunits:
- Dcdc2
- Dvl2